Reaction: Acetyl-CoA + D-Glucosamine 6-phosphate <-> Coenzyme A + N-Acetyl-D-glucosamine 6-phosphate (SABIO-RK)

Aspergillus fumigatus: glucosamine-phosphate N-acetyltransferase (EC 2.3.1.4), AFUA_6G02460 (Q4WCU5). Source: Structural and kinetic differences between human and Aspergillus fumigatus D-glucosamine-6-phosphate N-acetyltransferase (PMID 18601654).
  D-Glucosamine 6-phosphate + Acetyl-CoA => N-Acetyl-D-glucosamine 6-phosphate + Coenzyme A; rate law Michaelis-Menten; recombinant; pH 7.5, 22 °C; kcat/Km(Acetyl-CoA) 9.5e+05 M^-1 s^-1, concentration(D-Glucosamine 6-phosphate) 0.0005 M, Km(Acetyl-CoA) 4e-05 ± 6e-06 M, concentration(unknown compound) 5e-09 M, concentration(Acetyl-CoA) 0 to 0.0005 M, kcat 38 ± 3 s^-1
  Acetyl-CoA + D-Glucosamine 6-phosphate => Coenzyme A + N-Acetyl-D-glucosamine 6-phosphate; rate law Michaelis-Menten; recombinant; pH 7.5, 22 °C; kcat/Km(D-Glucosamine 6-phosphate) 5.3e+05 M^-1 s^-1, Km(D-Glucosamine 6-phosphate) 7.1e-05 ± 6e-06 M, kcat 38 ± 3 s^-1, concentration(unknown compound) 5e-09 M
  Acetyl-CoA + D-Glucosamine 6-phosphate => N-Acetyl-D-glucosamine 6-phosphate + Coenzyme A
  D-Glucosamine 6-phosphate + Acetyl-CoA => Coenzyme A + N-Acetyl-D-glucosamine 6-phosphate
  D-Glucosamine 6-phosphate + Acetyl-CoA => N-Acetyl-D-glucosamine 6-phosphate + Coenzyme A
  Acetyl-CoA + D-Glucosamine 6-phosphate => Coenzyme A + N-Acetyl-D-glucosamine 6-phosphate
Homo sapiens: glucosamine-phosphate N-acetyltransferase (EC 2.3.1.4), GNPNAT1 (Q96EK6). Source: Structural and kinetic differences between human and Aspergillus fumigatus D-glucosamine-6-phosphate N-acetyltransferase (PMID 18601654).
  D-Glucosamine 6-phosphate + Acetyl-CoA => Coenzyme A + N-Acetyl-D-glucosamine 6-phosphate; rate law Michaelis-Menten; recombinant; pH 7.5, 22 °C; concentration(D-Glucosamine 6-phosphate) 0.0005 M, concentration(unknown compound) 2e-08 M, concentration(Acetyl-CoA) 0 to 0.0005 M, kcat 9 ± 0.2 s^-1, Km(Acetyl-CoA) 2.6e-05 ± 3e-06 M, kcat/Km(Acetyl-CoA) 3.4e+05 M^-1 s^-1
  Acetyl-CoA + D-Glucosamine 6-phosphate => Coenzyme A + N-Acetyl-D-glucosamine 6-phosphate; rate law Michaelis-Menten; recombinant; pH 7.5, 22 °C; concentration(unknown compound) 2e-08 M, Km(D-Glucosamine 6-phosphate) 9.7e-05 ± 1.2e-05 M, kcat/Km(D-Glucosamine 6-phosphate) 9.2e+04 M^-1 s^-1, kcat 9 ± 0.2 s^-1
Homo sapiens: glucosamine-phosphate N-acetyltransferase (EC 2.3.1.4), GNPNAT1 (Q96EK6). Source: Acceptor substrate binding revealed by crystal structure of human glucosamine-6-phosphate N-acetyltransferase 1 (PMID 18675810).
  Acetyl-CoA + D-Glucosamine 6-phosphate => N-Acetyl-D-glucosamine 6-phosphate + Coenzyme A; tissue liver; recombinant; pH 8, 30 °C; concentration(D-Glucosamine 6-phosphate) 5e-05 to 0.005 M, Km(D-Glucosamine 6-phosphate) 0.0002 M, concentration(unknown compound) 0.002 mg/ml, kcat 22.1 s^-1, concentration(Acetyl-CoA) 0.0005 M, kcat/Km(D-Glucosamine 6-phosphate) 1.105e+05 M^-1 s^-1
  D-Glucosamine 6-phosphate + Acetyl-CoA => Coenzyme A + N-Acetyl-D-glucosamine 6-phosphate; tissue liver
  Acetyl-CoA + D-Glucosamine 6-phosphate => Coenzyme A + N-Acetyl-D-glucosamine 6-phosphate; tissue liver
Mus musculus: glucosamine-phosphate N-acetyltransferase (EC 2.3.1.4), Gnpnat1 (Q9JK38). Source: Cloning and characterization of the murine glucosamine-6-phosphate acetyltransferase EMeg32. Differential expression and intracellular membrane association (PMID 10777580).
  D-Glucosamine 6-phosphate + Acetyl-CoA => Coenzyme A + N-Acetyl-D-glucosamine 6-phosphate; tissue germ; recombinant; pH 8, 30 °C; Km(Acetyl-CoA) 0.00012 M, concentration(D-Glucosamine 6-phosphate) 0.0002 M, concentration(Acetyl-CoA) 0.0002 M, concentration(unknown compound) 0.002 mg/ml, Km(D-Glucosamine 6-phosphate) 4e-05 M
Neurospora crassa: glucosamine-phosphate N-acetyltransferase (EC 2.3.1.4), NCU01902 (Q7SHA4). Source: Glucosamine metabolism. II. Studies on glucosamine 6-phosphate N-acetylase (PMID 13428743).
  Acetyl-CoA + D-Glucosamine 6-phosphate => Coenzyme A + N-Acetyl-D-glucosamine 6-phosphate; tissue mycelium; rate law Michaelis-Menten; pH 6.6, 37 °C; Vmax 0.0002036 mol s^-1 g^-1, Km(D-Glucosamine 6-phosphate) 0.00078 M, concentration(Acetyl-CoA) 0.00571 M, concentration(D-Glucosamine 6-phosphate) 0.002 to 0.08 M
  D-Glucosamine 6-phosphate + Acetyl-CoA => N-Acetyl-D-glucosamine 6-phosphate + Coenzyme A; tissue mycelium; rate law Michaelis-Menten; pH 6.6, 37 °C; Km(Acetyl-CoA) 0.00078 M, Vmax 0.0002036 mol s^-1 g^-1, concentration(D-Glucosamine 6-phosphate) 0.02285 M, concentration(Acetyl-CoA) 0.002 to 0.04 M
Oryza sativa: glucosamine-phosphate N-acetyltransferase (EC 2.3.1.4), GNA1 (Q5U9F2). Source: A novel short-root gene encodes a glucosamine-6-phosphate acetyltransferase required for maintaining normal root cell shape in rice (PMID 15849305).
  D-Glucosamine 6-phosphate + Acetyl-CoA => Coenzyme A + N-Acetyl-D-glucosamine 6-phosphate; tissue root; recombinant; pH 7.5, 30 °C; Km(D-Glucosamine 6-phosphate) 0.000145 M, concentration(unknown compound) 0.002 mg/ml, Km(Acetyl-CoA) 0.00018 M, concentration(D-Glucosamine 6-phosphate) 1e-06 to 0.01 M, concentration(Acetyl-CoA) 0 to 0.0002 M
Saccharomyces cerevisiae: glucosamine-phosphate N-acetyltransferase (EC 2.3.1.4), GNA1 (P43577). Source: Saccharomyces cerevisiae GNA1, an Essential Gene Encoding a Novel Acetyltransferase Involved in UDP-N-acetylglucosamine Synthesis (PMID 9867860).
  D-Glucosamine 6-phosphate + Acetyl-CoA => N-Acetyl-D-glucosamine 6-phosphate + Coenzyme A; recombinant; pH 7.5, 30 °C; kcat 0.2075 s^-1, concentration(Acetyl-CoA) 0.0002 M, Km(D-Glucosamine 6-phosphate) 0.0001241 M, kcat/Km(Acetyl-CoA) 9.177e+05 M^-1 s^-1, concentration(unknown compound) 0.002 mg/ml, concentration(D-Glucosamine 6-phosphate) 0.0002 M, Km(Acetyl-CoA) 0.0002288 M
  Acetyl-CoA + D-Glucosamine 6-phosphate => N-Acetyl-D-glucosamine 6-phosphate + Coenzyme A
  D-Glucosamine 6-phosphate + Acetyl-CoA => N-Acetyl-D-glucosamine 6-phosphate + Coenzyme A
  D-Glucosamine 6-phosphate + Acetyl-CoA => Coenzyme A + N-Acetyl-D-glucosamine 6-phosphate
  Acetyl-CoA + D-Glucosamine 6-phosphate => Coenzyme A + N-Acetyl-D-glucosamine 6-phosphate
Sus scrofa: glucosamine-phosphate N-acetyltransferase (EC 2.3.1.4). Source: Isolation, purification, and characterization of glucosamine-6-phosphate-N-acetylase from pig liver (PMID 2390284).
  Acetyl-CoA + D-Glucosamine 6-phosphate => N-Acetyl-D-glucosamine 6-phosphate + Coenzyme A; tissue liver; rate law Michaelis-Menten; pH 7.85, 37 °C; concentration(Acetyl-CoA) 0.001 M, Km(D-Glucosamine 6-phosphate) 0.0037 M, concentration(D-Glucosamine 6-phosphate) 0 to 0.02 M, Vmax 7.333e-05 mol s^-1 g^-1
  Acetyl-CoA + D-Glucosamine 6-phosphate => N-Acetyl-D-glucosamine 6-phosphate + Coenzyme A; tissue liver; rate law Michaelis-Menten; pH 7.85, 37 °C; Vmax 7.333e-05 mol s^-1 g^-1, Km(Acetyl-CoA) 0.0014 M, concentration(D-Glucosamine 6-phosphate) 0.02 M